Reaction: isoliquiritigenin = a flavanone
Not balanced or not checked.
Compounds:
- isoliquiritigenin (MNXM1106769; chebi:310312), C15H12O4, charge 0, SMILES O=C(/C=C/C1=CC=C(O)C=C1)C1=C(O)C=C(O)C=C1
- a flavanone (MNXM730000; metacycM:FLAVANONES), C15H2O2*10, charge 0, SMILES [*]C1=C([*])C([*])=C(C2OC3=C([*])C([*])=C([*])C([*])=C3C(=O)C2[*])C([*])=C1[*]

The same reaction in each source database:
- MetaCyc: a chalcone => a flavanone

Names: chalcone isomerase
EC numbers: 5.5.1.6 (chalcone isomerase)
Source identifiers: MetaCyc CHALCONE-ISOMERASE-RXN
MetaNetX MNXR115762
